Organism: Clostridium beijerincki NCIMB 8052
Source: RegPrecise 3
Regulator type: RNA regulatory element
Size: 1 genes in 1 operons
Method: comparative genomics reconstruction; positions are relative to the first gene's start codon

Regulated operons:
Operon aspS2
  Element: TATATGCAATGATGA... at -383 (score 114.1)
  aspS2 (Cbei_2126): Aspartyl-tRNA synthetase (EC 6.1.1.12)

Regulon: T-box(Asn) regulon
Biological process: Amino acid metabolism
Effector: Asn-tRNA
Regulator family: RF00230
Regulog: T-box(Asn) - Clostridiaceae
